MNXR120231: aldos-2-ulose dehydratase

Reaction: 2-Dehydro-D-glucose = cortalcerone + H2O
Mass and charge balanced.
EC numbers: 4.2.1.110 (aldos-2-ulose dehydratase)

The same reaction in each source database:
- MetaCyc RXN-16610: 2-dehydro-D-glucopyranose = cortalcerone + H2O
- Rhea 75407: 2-dehydro-D-glucose = cortalcerone + H2O
- ModelSEED rxn47866: 2-Dehydro-D-glucose = H2O + 2-(dihydroxymethyl)-2-hydroxy-2H-pyran-3(6H)-one
